Regulator: PAK1
Type: protein
Organism: Homo sapiens
Identifier: Q13153
Protein name: Serine/threonine-protein kinase PAK 1

Targets:
PAK1 up-regulates F-actin_assembly (phenotype) (indirect). PMID 29572236
PAK1 down-regulates the activity of PAK1 by binding. PMID 11804587
PAK1 up-regulates the activity of AJUBA by phosphorylation. PMID 22105346
PAK1 up-regulates ARAF by phosphorylation at Ser299. PMID 15710605
PAK1 up-regulates ARPC1B by phosphorylation at Thr21. PMID 14749719
PAK1 stabilizes ATG5 by phosphorylation at Thr101. PMID 36528756
PAK1 up-regulates AURKA by phosphorylation at Thr288. PMID 24867643
PAK1 up-regulates CTNNB1 by phosphorylation at Ser675. PMID 21822311
PAK1 up-regulates CTTN by phosphorylation at Ser405, Ser418. PMID 21079800, PMID 20444238
PAK1 up-regulates ELF3 by phosphorylation at Ser207. PMID 17491012
PAK1 up-regulates ESR1 by phosphorylation at Ser305. PMID 12374744
PAK1 up-regulates FLNA by phosphorylation at Ser2152. PMID 12198493
PAK1 up-regulates the activity of FXR1 by phosphorylation at Ser420. PMID 20417602
PAK1 up-regulates GNAZ by phosphorylation at Ser16. PMID 9166747
PAK1 up-regulates ILK by phosphorylation at Thr173, Ser246. PMID 17420447
PAK1 up-regulates ITGB3BP by phosphorylation at Ser28. PMID 18521086
PAK1 up-regulates the activity of LIMK1 by phosphorylation at Thr508. PMID 10559936
PAK1 up-regulates the activity of MAP2K1 by phosphorylation at Ser298. PMID 12876277
PAK1 up-regulates the activity of MAP3K1 by phosphorylation at Ser67. PMID 12228228
PAK1 up-regulates the activity of MEK1/2 (protein family) by phosphorylation. PMID 12876277
PAK1 up-regulates the activity of MID1 by phosphorylation. PMID 32421151
PAK1 up-regulates the activity of MORC2 by phosphorylation at Ser739. PMID 25888627, PMID 23260667
PAK1 up-regulates the activity of MYL12B by phosphorylation. PMID 25860930
PAK1 up-regulates the activity of NLRP3 by phosphorylation at Thr659. PMID 33432150
PAK1 up-regulates PA2G4 by phosphorylation at Thr261. PMID 18283314
PAK1 up-regulates the activity of PAK1 by phosphorylation at Ser57, Ser199. PMID 9032240
PAK1 up-regulates PGM1 by phosphorylation at Thr467. PMID 15378030
PAK1 up-regulates PLK1 by phosphorylation at Ser49. PMID 18427546
PAK1 up-regulates RAF1 by phosphorylation at Ser339, Ser338. PMID 18775988
PAK1 up-regulates the activity of RPA1 by phosphorylation at Thr180, Ser135. PMID 33704464
PAK1 up-regulates the quantity of RUFY3 by phosphorylation. PMID 25766321
PAK1 up-regulates SNAI1 by phosphorylation at Ser246. PMID 15833848
PAK1 up-regulates the activity of STIM1 by phosphorylation. PMID 29780159
PAK1 up-regulates the activity of SYN1 by phosphorylation at Ser605. PMID 12237306
PAK1 up-regulates TBCB by phosphorylation at Ser128, Ser65. PMID 15831477
PAK1 down-regulates ARHGDIA by phosphorylation at Ser174, Ser101. PMID 15225553
PAK1 down-regulates ARHGEF2 by phosphorylation at Ser886. PMID 19667072
PAK1 down-regulates the activity of ATF2 by phosphorylation at Ser62. PMID 28918037
PAK1 down-regulates BAD by phosphorylation at Ser75, Ser99, Ser74. PMID 10611223, PMID 22096607
PAK1 down-regulates the activity of BCL6 by phosphorylation. PMID 22723377
PAK1 down-regulates the activity of CTBP1 by phosphorylation at Ser158. PMID 12872159
PAK1 down-regulates DYNLL1 by phosphorylation at Ser88. PMID 18084006
PAK1 down-regulates the activity of FOXO1 by phosphorylation. PMID 12560069
PAK1 down-regulates the activity of HACE1 by phosphorylation at Ser385. PMID 29362425
PAK1 down-regulates KIF2C by phosphorylation at Ser192, Ser111. PMID 23055517
PAK1 down-regulates the activity of MYLK by phosphorylation. PMID 10092231
PAK1 down-regulates the activity of NET1 by phosphorylation at Ser152, Ser539. PMID 15684429
PAK1 down-regulates NF2 by phosphorylation at Ser518. PMID 18071304
PAK1 down-regulates PGAM (protein family) by phosphorylation. PMID 12189148
PAK1 down-regulates PGAM1 by phosphorylation at Ser23, Ser118. PMID 12189148
PAK1 destabilizes PGAM2 by phosphorylation at Ser118. PMID 24567357
PAK1 down-regulates the activity of PREX2 by phosphorylation at Ser1107. PMID 26438819
PAK1 down-regulates the activity of SLC6A2 by phosphorylation. PMID 15684429
PAK1 down-regulates the activity of SORT1 by phosphorylation at Ser793. PMID 31767632
PAK1 down-regulates the activity of SPEN by phosphorylation at Ser3486. PMID 15824732
PAK1 down-regulates STMN1 by phosphorylation at Ser38, Ser16. PMID 19162178, PMID 10913145, PMID 14645234
PAK1 down-regulates WEE1 by phosphorylation. PMID 15037762
PAK1 acts, with unknown effect, on H3C1 by phosphorylation at Ser11. PMID 12151336
PAK1 acts, with unknown effect, on Histone H3 (protein family) by phosphorylation. PMID 12151336
PAK1 acts, with unknown effect, on PXN by phosphorylation at Ser272. PMID 16717130
PAK1 acts, with unknown effect, on VIM by phosphorylation at Ser56. PMID 15766329